Organism: Mus musculus

Ligands in cell-cell communication lists:
- Cort (Cortistatin): listed by OmniPath ligrecextra; stimulation; PMID 9125122, 10598788, 9205124, 11011067, 9650799
- Sst (Somatostatin): listed by OmniPath ligrecextra; stimulation; PMID 9600011, 15333679, 10433861, 11520208, 9650799, 10598788, 7988476, 9784130, 8769372, 8100352, 9724791, 35739238

Receptor: A0A0R4J1D6